shosaiko-to
Rattus norvegicus, Comparative Toxicogenomics Database, MeSH C461320

Shosaiko-to results in increased expression of mRNA:
- Cyp2b1, Cyp2b2, Cyp2e1, Cyp3a23-3a1, Cyp4a1 (PMID 14607025)
